# 4-amino-4-deoxychorismate pyruvate-lyase
KEGG reaction R05553

Equation:
4-Amino-4-deoxychorismate <=> 4-Aminobenzoate + Pyruvate

Compounds:
  Pyruvate (C00022, C3H4O3)
  4-Aminobenzoate (C00568, C7H7NO2)
  4-Amino-4-deoxychorismate (C11355, C10H11NO5)

Substrate-product pairs:
  4-Aminobenzoate / 4-Amino-4-deoxychorismate (RC01843)
  Pyruvate / 4-Amino-4-deoxychorismate (RC02148)

Pathways:
  Folate biosynthesis (map00790)
  Biosynthesis of cofactors (map01240)

Enzymes:
  aminodeoxychorismate lyase (EC 4.1.3.38)

Orthologs:
  4-amino-4-deoxychorismate lyase (pabC, K02619): budding yeast ABZ2; E. coli pabC
  para-aminobenzoate synthetase / 4-amino-4-deoxychorismate lyase (pabBC, K03342)
  4-amino-4-deoxychorismate lyase (ADCL, K18482): Arabidopsis ADCL

Comment:
  ADC Lyase, PabC
  see R01716

Cross-references:
  RHEA: 16204
